Summary of the proposed pathway
Shear stress activates ADAM10 sheddase to regulate Notch1 via the Piezo1 force sensor in endothelial cells. Vincenza Caolo, et al. eLife. 2020;9:e50684. PMC7295575, F5

Activation of Piezo1 channel by mechanical force (e.g. fluid flow) or chemical agonist (Yoda1) causes elevation of the intracellular Ca2+ concentration which stimulates enzymatic activity of ADAM10 to cause S2 and S3 Notch1 cleavage and release of NICD to drive target gene expression that includes increased expression of Hes1, Dll4, Hey1, HeyL, Jag1, Hes2, Hes3 and Efnb2 in hepatic vasculature of the mouse. In the schematic we also include the suggested contributions from ADAM10/Notch1/NICD independent signalling from Piezo1 and non-canonical Notch1 signalling via the Notch1 transmembrane domain (TMD), as described and referenced in the text.

Possible Homo sapiens genes, matched automatically to the figure's text: PIEZO1, NACA2, ADAM10, NOTCH1
Possible Mus musculus genes, matched automatically to the figure's text: Piezo1, Adam10, Notch1
